Gene expression profiling of Trypanosoma cruzi in the presence of heme points to glycosomal metabolic adaptation of epimastigotes inside the vector
Gene expression profiling of Trypanosoma cruzi in the presence of heme points to glycosomal metabolic adaptation of epimastigotes inside the vector. Marcia C. Paes, et al. PLoS Negl Trop Dis. 2020 Jan;14(1):e0007945. PMC6959606, F4

Trypanosoma cruzi epimastigotes metabolic pathway illustrating differentially expressed genes in response to heme treatment involved in energy metabolism measured by RNAseq analysis. Values inbox are expressed as fold change of heme treated parasites in relation to control sample. Enzymes reactions were presented as known (black solid arrow), downregulated suggested-routes (black dashed arrow) and downregulated (gray solid arrow) routes by RNAseq data. Yellow circles indicate pyridoxal 5-phosphate binding enzymes. The enzymes of each proposed pathway are presented as specific colors. Glucose metabolism (blue): ST: sugar transporter; GALKg: galactokinase, glycosomal; HKg: hexokinase, glycosomal; PMIg: phosphomannose isomerase, glycosomal; PFKg: phosphofructokinase, glycosomal; ALDg: fructose bisphosphate aldolase, glycosomal; ENOc: enolase, cytosolic. Fermentation process (green): PPDKg: pyruvate phosphate dikinase, glycosomal; PEPCKg: phosphoenolpyruvate carboxykinase, glycosomal; MDHg: malate dehydrogenase, glycosomal; FRDg*: NADH-dependent fumarate reductase, glycosomal. Amino acids metabolism (purple): KBL: 2-amino-3-ketobutyrate CoA ligase; P5CDH: δ-1-pyrroline-5-carboxylate dehydrogenase; ASAT: aspartate aminotransferase; AS: asparagine synthetase A. AHADH: aromatic L-2-hydroxyacid dehydrogenase; Malate metabolism (orange): ME: malic enzyme. Mitochondrial metabolism (pink): COMPLEX I: NADH-ubiquinone oxidoreductase; SDH: succinate dehydrogenase subunit. Other metabolic pathways (gray): PdxK: pyridoxal kinase; ABCt: ABC transporter. Metabolytes: G-6-P: glucose-6-phosphate; F-6-P: fructose-6-phosphate; F-1,6-P: fructose-1,6-biphosphate; DHAP: dihydroxyacetone phosphate; GA3P: glyceraldehyde-3-phosphate; 1,3-BPGA: 1,3-bisphosphoglycerate; 3-PGA: 3-phosphoglycerate; 2-PGA: 2-phosphoglycerate; PEP: phosphoenolpyruvate; OXA: oxaloacetate; Glu: glutamate; Gln: glutamine; Phe: phenylalanine; Trp: tryptophan; Tyr: tyrosine; P5C: δ-1-pyrroline-5-carboxylate; AOB: amino-oxobutyrate.

Text mining of the figure suggests these Homo sapiens genes: PEPC, PDXK, IDS, HADH
